ALDH1A1 regulation, potential retinoid signaling pathways, and functional effects of ALDH in CSCs
Aldehyde Dehydrogenases: Not Just Markers, but Functional Regulators of Stem Cells. Giuseppe Vassalli. Stem Cells Int. 2019;2019:3904645. PMC6348814, F2

Model of ALDH1A1 regulation, potential retinoid signaling pathways, and functional effects of ALDH in CSCs. Retinol is oxidized to retinal by retinol dehydrogenases, and retinal is then oxidized to RA by ALDH1 enzymes (green dotted line). In the classic pathway, RA enters the nucleus and binds to dimers of RARα and RXRs triggering the expression of its downstream target genes including RARβ (yellow dotted line). In the nonclassic pathway, RA binds to dimers of RXRs and PPARβ/δ to induce the expression of its downstream target genes including Akt (orange dotted line). In cells expressing ERα, RA can bind to dimers of RXRs and ERα (not shown). RA can also bind with RARα outside the nucleus to activate the PI3K/Akt pathway. Wnt pathway regulates ALDH1A1 through β-catenin/TCF-dependent transcription. MUC1-C induces ERK signaling and phosphorylates C/EBPβ. The complex of MUC1-C and C/EBPβ occupies the sequence upstream from the transcription initiation site of ALDH1, triggering ALDH1A1 expression. TGF-β-induced Smad4 downregulates ALDH1 (red dotted line). Notch promotes ALDH activity in CSCs through induction of deacetylase SIRT2, leading to ALDH1A1 deacetylation, while ALDH1A1 acetylation by acetyltransferase PCAF inhibits ALDH activity (blue dotted line; some parts of this figure were adapted with modifications from Figures and from Xu et al. [], with editor's permission).

Candidate Homo sapiens genes, from OCR of the figure and alias matching: ALDH1A1, SMAD4, SIRT2, CTNNB1, SMAD2, SMAD3, DLL4
